MNXR173939: Z/E11-desaturase

Reaction: an (11E)-Delta(11)-fatty acyl-CoA (MNXM148882) + Acceptor (MNXM8975) + 2 H2O (WATER) = a reduced two electron carrier (MNXM36) + ACYL-COA (MNXM491059) + O2 (MNXM735438)
Not balanced or not checked.
Compounds:
- an (11E)-Delta(11)-fatty acyl-CoA (MNXM148882; chebi:84949), C33H51N7O17P3S*, charge -4, SMILES [*]/C=C/CCCCCCCCCC(=O)SCCNC(=O)CCNC(=O)[C@H](O)C(C)(C)COP(=O)([O-])OP(=O)([O-])OC[C@H]1O[C@@H](N2C=NC3=C2N=CN=C3N)[C@H](O)[C@@H]1OP(=O)([O-])[O-]
- Acceptor (MNXM8975; keggC:C00028)
- H2O (WATER; mnx:WATER), H2O, charge 0, SMILES [H]O[H]
- a reduced two electron carrier (MNXM36; metacycM:Donor-H2), H4*, charge 0, SMILES [H][*]([H])([H])[H]
- ACYL-COA (MNXM491059; seedM:cpd22234), C22H31N7O17P3S*, charge -4, SMILES [*]C(=O)SCCNC(=O)CCNC(=O)[C@H](O)C(C)(C)COP(=O)([O-])OP(=O)([O-])OC[C@H]1O[C@@H](N2C=NC3=C(N)N=CN=C32)[C@H](O)[C@@H]1OP(=O)([O-])[O-]
- O2 (MNXM735438; chebi:15379), O2, charge 0, SMILES O=O
EC numbers: 1.14.19.5 (acyl-CoA 11-(Z)-desaturase)

The same reaction in each source database:
- ModelSEED rxn17123 (Z/E11-desaturase; 1.14.19.5-RXN.c; Cro-PG; TpDESN; acyl-CoA,hydrogen donor:oxygen delta11-oxidoreductase; delta11 desaturase; delta11 fatty acid desaturase; delta11-fatty-acid desaturase; delta11-palmitoyl-CoA desaturase; fatty acid delta11-desaturase): O2 + ACYL-COA + Donor-H2 = 2 H2O + Acceptor + Delta-11-acyl-CoAs
